PTCD3 (Homo sapiens): relations recorded in Comparative Toxicogenomics Database
Gene-to-gene relations here were derived automatically, often by joining two papers through a shared chemical. They need not mean that one gene acts on the other.

PTCD3 has its expression controlled by FGF2 [PMID 37664457].
PTCD3 is affected by 4,4'-sulfonyldiphenol [PMID 34186270]; Cuprizon [PMID 34122009]; FR900359 [PMID 37730182]; benzatropine [PMID 34122009]; benzo[a]pyrene diol epoxide I [PMID 19150397]; bisphenol A [PMID 20678512, 29275510, 33243503, 33670352, 34186270]; butanal [PMID 26079696]; cadmium atom [PMID 35301059]; clozapine [PMID 34122009]; copper(II) sulfate [PMID 19549813]; coumestrol [PMID 19167446]; cyclosporin A [PMID 25562108]; dicrotophos [PMID 28302478]; doxorubicin [PMID 29803840]; ivermectin [PMID 32959892]; menadione [PMID 20044591]; methyl methanesulfonate [PMID 23649840]; ozone [PMID 35430440]; paracetamol [PMID 25704631, 29067470]; pentanal [PMID 26079696]; ribonucleotide; urethane [PMID 28818685].